APPL1 mutation
KEGG variant 26060v1, Homo sapiens
Type: Loss of function
Gene: APPL1  adaptor protein, phosphotyrosine interacting with PH domain and leucine zipper 1

## Variations
mutations; OmimVar: 604299

## Networks
Hormone/cytokine signaling (nt06325)

## Diseases
Maturity onset diabetes of the young (MODY) (H00410)

## References
Prudente S et al. Loss-of-Function Mutations in APPL1 in Familial Diabetes Mellitus. Am J Hum Genet 97:177-85 (2015) doi:10.1016/j.ajhg.2015.05.011
